Caption: AEA and 2-AG are synthesized from phospholipids in the postsynaptic cell. The most commonly accepted route for AEA synthesis involves its direct formation from N-arachidonoyl-phosphatidylethanolamine (NAPE) via catalysis by a specific phospholipase D (NAPE-PLD). Alternatively, recent evidence points to AEA formation via the ABHD4/GDE1 pathway and also through the PLC pathway via either PTPN22 or SHIP1 activity. Because the specific enzymes for AEA generation remain unclear no specific pathway is represented in this figure. 2-AG derives primarily from the hydrolytic metabolism of 1,2-diacylglycerol (DAG) via the sn-1-selective DAG lipases DAGLα and DAGLβ. Once released into the synaptic cleft AEA and 2-AG exert signaling effects through CB1 and other receptors including CB2 and GPR55 (). CB1 receptors are expressed on presynaptic terminals, though the synaptic positions of CB2 and GPR55 in the CNS have not been confirmed. AEA also functions as a potent agonist at transient receptor potential vanilloid receptor 1 (TRPV1), though unlike GPCRs these receptors contain an intracellular lipid binding site. Termination of extracellular eCB signaling is initiated by cellular reuptake, and once inside the cell eCBs are shuttled via chaperone mechanisms (including fatty acid binding proteins (FABPs; ()) to specific enzymes for hydrolytic cleavage. Degradation of 2-AG is attributed primarily to presynaptic monoacylglycerol lipase (MAGL) that cleaves 2-AG into arachidonic acid (AA) and glycerol. Degradation of AEA occurs in postsynaptic cells through fatty acid amide hydrolase (FAAH) that cleaves AEA into AA and ethanolamine. Evidence suggests that FAAH can also conjugate AA and various neurotransmitters into n-arachidonoyl moieties such as n-arachidonoyl dopamine (NADA) () that have potent bioactivity at TRPV1 and CB1 receptors ().
Paper: Endocannabinoid-mediated synaptic plasticity and addiction-related behavior. Nimish Sidhpura, et al. Neuropharmacology. ;61(7):1070-1087. PMC3176941, F1
Pathway figure: Endocannabinoid-mediated synaptic plasticity and addiction-related behavior
